CMD1, calmodulin (Saccharomyces cerevisiae S288c)

Lipid-related gene in the LIPID MAPS Proteome Database (LMP007469). Gene ID 852406. UniProt P06787.

Synonyms: -
Alternate names: calmodulin
Function: Calmodulin mediates the control of a large number of enzymes, ion channels and other proteins by Ca(2+). Among the enzymes to be stimulated by the calmodulin-Ca(2+) complex are a number of protein kinases and phosphatases. Component of the spindle pole body (SPB) required for the proper execution of spindle pole body (SPB) duplication. {ECO:0000269 PubMed:10339566}.
Ptm: The N-terminus is blocked.
Similarity: Belongs to the calmodulin family. {ECO:0000305}.
Similarity: Contains 4 EF-hand domains. {ECO:0000255 PROSITE- ProRule:PRU00448}.
Subcellular Location: Cytoplasm, cytoskeleton, microtubule organizing center, spindle pole body {ECO:0000269 PubMed:8247006}.
Subunit: Component of the SPC110 complex containing at least CMD1, SPC29, SPC42 and SCP110. Interacts with SPC110. {ECO:0000269 PubMed:10339566, ECO:0000269 PubMed:8247006}.
KEGG pathways: Phosphatidylinositol signaling system
GO function: calcium-dependent protein binding (IDA); calcium ion binding (IDA)
GO process: cell budding (IMP); cytoskeleton organization (IMP); karyogamy involved in conjugation with cellular fusion (IMP); microautophagy (IMP); NLS-bearing protein import into nucleus (IMP); phosphatidylinositol biosynthetic process (IMP); receptor-mediated endocytosis (IMP); spindle pole body organization (IMP); transcription factor import into nucleus (IMP); vacuole fusion, non-autophagic (IDA)
GO component: cellular bud neck (IDA); cellular bud tip (IDA); central plaque of spindle pole body (IDA); incipient cellular bud site (IDA); mating projection tip (IDA)
Domains: EF-Hand 1, calcium-binding site; EF-hand domain; EF-hand domain pair